STPG4: pathway-derived functional interactions
Reactome functional interaction network. Organism: Homo sapiens.

STPG4 is functionally linked, without direction, to [same complex, shared input] H2AX, H3-3A, H4C1, METTL23, TET3.